Curated chemical-gene interactions, Comparative Toxicogenomics Database
Organism: Carassius auratus

The compound results in decreased activity of protein:
- CAT (PMID 23880106)

Effects on cell and tissue processes:
- the compound results in decreased glutathione biosynthetic process, in Liver (PMID 23880106)
- the compound results in decreased glutathione peroxidase activity, in Liver (PMID 23880106)
- the compound results in increased membrane lipid catabolic process, in Liver (PMID 23880106)
- the compound results in decreased superoxide dismutase activity, in Liver (PMID 23880106)

Compound: 2,3,4,5,6-pentabromotoluene (MeSH C053745)
